An enzyme

## Reaction
- Hydrolysis of proteins, but not Bz-Tyr-OEt, Ac-Phe-beta-naphthylester, or Bz-Arg-OEt

The enzyme described above: endopeptidase So
EC 3.4.21.67
Class: Hydrolases > Acting on peptide bonds (peptidases) > Serine endopeptidases
Also called: E. coli cytoplasmic proteinase; proteinase So; Escherichia coli serine proteinase So

## Comment
- An Escherichia coli cytoplasmic endopeptidase formerly included in EC 3.4.21.14. Inhibited by Tos-Phe-CH2Cl, but not by Tos-Lys-CH2Cl

## History
- EC 3.4.21.67 created 1992 (EC 3.4.21.14 created 1961 as EC 3.4.4.16, transferred 1972 to EC 3.4.21.14, modified 1986, part incorporated 1992)

## References
- Goldberg AL et al. Proteases in Escherichia coli. Methods Enzymol 80 Pt C:680-702 (1981) PMID:7043205
- Chung CH and Goldberg AL. Purification and characterization of protease So, a cytoplasmic serine protease in Escherichia coli. J Bacteriol 154:231-8 (1983) PMID:6339474
